Caption: Cancer-mediated hypercoagulability occurs as a consequence of direct activation of procoagulant pathways by cancer cells [mediated by aberrant expression of tissue factor (tf) by tumour cells; release of tumour cell–derived,tf-expressing microparticles; and cancer procoagulant and other cell-surface proteases] or of indirect systemic effects of cancer on a variety of cell types, including leucocytes, endothelial cells, and platelets. In various malignancies, neutrophils are “primed” to release their contents in the form of neutrophil extracellular traps, resulting in direct activation of procoagulant pathways, platelet activation, and inhibition of naturally occurring anticoagulant pathways, including tf pathway inhibitor. As a consequence of these various direct and indirect mechanisms, patients with cancer have an elevated risk of venous thromboembolism.
Paper: Cancer and venous thromboembolic disease: from molecular mechanisms to clinical management. E. Donnellan, et al. Curr Oncol. 2014 Jun;21(3):134-143. PMC4059798, F1
Pathway figure: Cancer and venous thromboembolic disease: from molecular mechanisms to clinical management
